Text mining of the figure suggests these Homo sapiens genes: NDE1, NDEL1, VAMP2, KIF2A, TUBG1, DCX, TUBA8, TUBB2B, TUBB, TUBA1A, WDR62

Caption: Reelin-LIS1-tubulins pathway. Schematic representation of the reelin-mediated signaling pathway for neuronal migration. Reelin binding to one of three receptors complexes (CNR, VLDLR/LRP8, or β-integrin) activates mDAB, which mediates the binding of LIS1 with NDE1/NDE1L and DYNC1H1. The interaction of the LIS1-NDE1/NDE1L-DYNC1H1 complex with KIF5C mediates the anterograde transport, whereas its interaction with dynactin mediates the retrograde transport. KIF1A mediates the VAMP2 transport through the interaction with DCX, and KIF2A mediates microtubule depolymerisation. Genes encoding proteins of the reelin-LIS1-tubulins pathway already implicated in malformation of cortical development in human disease are coloured in red. Protein abbreviations are provided in the .
Paper: Malformations of cortical development: clinical features and genetic causes. Renzo Guerrini, et al. Lancet Neurol. ;13(7):710-726. PMC5548104, Figure 4
Pathway figure: Reelin-LIS1-tubulins pathway
